Organism: Vibrio campbellii (strain ATCC BAA-1116)

Sub-pathway: AMP from ADP
Step 1 of 1: Adenylate kinase, gene adk (VIBHAR_01328), UniProt A7MT47, EC 2.7.4.3
  AMP + ATP = 2 ADP [RHEA:12973]
  Location: Cytoplasm
  Function: Catalyzes the reversible transfer of the terminal phosphate group between ATP and AMP. Plays an important role in cellular energy homeostasis and in adenine nucleotide metabolism.
  Evidence for the pathway: by sequence model

Sub-pathway: AMP from adenine
Step 1 of 1: Adenine phosphoribosyltransferase, gene apt (VIBHAR_03088), UniProt A7MUE7, EC 2.4.2.7
  AMP + diphosphate = 5-phospho-alpha-D-ribose 1-diphosphate + adenine [RHEA:16609]
  Location: Cytoplasm
  Evidence for the pathway: by sequence model

Pathway: AMP biosynthesis via salvage pathway (purine metabolism) in Vibrio campbellii (strain ATCC BAA-1116).
